# PTB domain-containing engulfment adapter protein 1
KEGG ortholog K23285
Symbol: GULP1, CED6

Pathways
* Efferocytosis (map04148)

Functional classification
* KEGG Orthology (KO) > Brite Hierarchies > Protein families: genetic information processing > Membrane trafficking
* Membrane trafficking > Endocytosis > Phagocytosis > Others

Genes in model organisms
* Homo sapiens (human): GULP1
* Mus musculus (house mouse): Gulp1
* Drosophila melanogaster (fruit fly): ced-6
* Caenorhabditis elegans (nematode): ced-6
* Rattus norvegicus (rat): Gulp1
* Danio rerio (zebrafish): gulp1b, 141380605, gulp1a

References
* Liu QA and Hengartner MO. Human CED-6 encodes a functional homologue of the Caenorhabditis elegans engulfment protein CED-6. Curr Biol 9:1347-50 (1999) doi:10.1016/S0960-9822(00)80061-5
